3,4,5-trihydroxy-2--methoxy-8,8-dimethyl-N-(hexahydro-2-oxo-6-(cyclohexylcarbonyl)oxy-2H-azepin-3-yl)non-6-enamide
Homo sapiens, Comparative Toxicogenomics Database, MeSH C438868

3,4,5-trihydroxy-2--methoxy-8,8-dimethyl-N-(hexahydro-2-oxo-6-(cyclohexylcarbonyl)oxy-2H-azepin-3-yl)non-6-enamide affects the metabolism of protein:
- EIF2S1, METAP2, NPM1, RPSA (PMID 14534293)

3,4,5-trihydroxy-2--methoxy-8,8-dimethyl-N-(hexahydro-2-oxo-6-(cyclohexylcarbonyl)oxy-2H-azepin-3-yl)non-6-enamide results in decreased activity of protein:
- METAP1, METAP2 (PMID 14534293)

3,4,5-trihydroxy-2--methoxy-8,8-dimethyl-N-(hexahydro-2-oxo-6-(cyclohexylcarbonyl)oxy-2H-azepin-3-yl)non-6-enamide results in decreased metabolism of protein:
- YWHAG (PMID 14534293)

Interactions in context:
- [3,4,5-trihydroxy-2--methoxy-8,8-dimethyl-N-(hexahydro-2-oxo-6-(cyclohexylcarbonyl)oxy-2H-azepin-3-yl)non-6-enamide results in decreased activity of [METAP1 protein co-treated with METAP2 protein]] which results in decreased metabolism of YWHAG protein (PMID 14534293)
- METAP2 protein binds to and results in decreased activity of 3,4,5-trihydroxy-2--methoxy-8,8-dimethyl-N-(hexahydro-2-oxo-6-(cyclohexylcarbonyl)oxy-2H-azepin-3-yl)non-6-enamide metabolite (PMID 14534293)
